PRMT8 (Homo sapiens): relations recorded in Comparative Toxicogenomics Database
This database curates links between chemicals and genes. Its gene-to-gene pairs are inferred by rule, often only because both genes are linked to the same chemical, so the cited papers may not show a direct effect.

PRMT8 has its expression controlled by NOG [PMID 27188386].
PRMT8 is affected by Aflatoxin B2 alpha [PMID 30157460]; Arsenic [PMID 25304211]; CGP 52608 [PMID 28238834]; acrylamide [PMID 32763439]; aflatoxin B1 [PMID 27153756, 30157460]; avobenzone [PMID 31016361]; benzo[a]pyrene [PMID 27901495, 30157460]; berberine [PMID 27311644]; bisphenol A [PMID 31601247]; dorsomorphin [PMID 27188386]; entinostat [PMID 27188386]; ethylparaben [PMID 37690743]; fulvestrant [PMID 31601247]; methylmercury chloride [PMID 28001369]; phenylmercury acetate [PMID 26272509, 27188386]; ribavirin [PMID 34919946]; rotenone [PMID 29955902]; sodium arsenite [PMID 28589171, 29301061]; valproic acid [PMID 28001369, 29154799].
PRMT8 is in a complex with RORA.